Reaction: 5-Carboxymethyl-2-hydroxymuconate <-> 5-Carboxy-2-oxohept-3-enedioate (SABIO-RK)